Protein: Lck (lck proto-oncogene, Src family tyrosine kinase)
Species: Mus musculus
Database: PhosphoSitePlus regulatory sites
Protein type: EC 2.7.10.2; KINASE; Kinase, protein; Oncoprotein; Protein kinase, TK; Protein kinase, tyrosine (non-receptor)
UniProt: P06240

Modified sites with a known effect (4):
- S59 phosphorylation: EGSLPPAsPLQDNLV | function: enzymatic activity, inhibited | process: cell growth, inhibited | PMID 25535246; 8077654
- Y192 phosphorylation: NLDNGGFyISPRITF | domain SH2 | function: molecular association, regulation; enzymatic activity, inhibited; protein conformation; phosphorylation | process: cell differentiation, inhibited; cell growth, inhibited; signaling pathway regulation | protein binding: CD45 (disrupted) | note: regulates TCR-mediated signaling, regulates phosphorylation at Y394 and Y505; induces TCR signaling but inhibits ERK phosphorylation | PMID 28735895; 33225946; 35806279
- Y394 phosphorylation: RLIEDNEyTAREGAK | domain PK_Tyr_Ser-Thr | function: molecular association, regulation; intracellular localization; phosphorylation; enzymatic activity, induced | process: carcinogenesis, induced; carcinogenesis, inhibited; cell motility, induced; transcription, induced; signaling pathway regulation; cell differentiation, induced; cell growth, induced; cell motility, altered | protein binding: BAT3 (induced) | note: induces phosphorylation of PLCG1, LAT and ZAP70 | PMID 12121665; 14699120; 17719247; 2250907; 22863785; 27271569; 33420490; 33684096; 35150959; 35638332; 36376335
- Y505 phosphorylation: FTATEGQyQPQP___ | function: protein stabilization; intracellular localization; enzymatic activity, inhibited; phosphorylation | process: cell differentiation, inhibited; cell cycle regulation; carcinogenesis, induced; apoptosis, altered; cell growth, inhibited; signaling pathway regulation | note: inhibits phosphorylation of PLCG1, LAT and ZAP70; inhibits phosphorylation of ZAP70, ERK, and translocation of NFATc2, inhibits ERK signaling | PMID 14749125; 15199125; 15699109; 17719247; 33420490; 33684096; 35638332; 36376335; 8413300
